2-Dehydropantolactone (cpd00828) in ModelSEED biochemistry

formula C6H8O3, charge 0, mass 128.0; SMILES CC1(C)COC(=O)C1=O; InChIKey HRTOQFBQOFIFEE-UHFFFAOYSA-N

Synonyms: 2-Dehydropantoyl lactone; 2-dehydropantoyl lactone; 2-oxopantoyl lactone; 4,4-dimethyl-4,5-dihydrofuran-2,3-dione; Dihydro-4,4-dimethyl-2,3-Furandione; Dihydro-4,4-dimethyl-2,3-furandione

KEGG C01125; MetaCyc 2-DEHYDROPANTOYL-LACTONE; ChEBI 18395

Formed in:
- NADP + (R)-Pantolactone <=> NADPH + H+ + 2-Dehydropantolactone (rxn02259, EC 1.1.1.168, 1.1.1.214)
- (R)-Pantolactone + A <=> 2-Dehydropantolactone + AH2 (rxn06327, EC 1.1.99.27)
- (R)-Pantolactone + Acceptor <=> 2-Dehydropantolactone + Donor-H2 (rxn16993, EC 1.1.99.27)
- (R)-Pantolactone + Sulfur-Acceptors <=> 2 H+ + 2-Dehydropantolactone + Donor-H2 (rxn49381)